IRF2BP2: innate immunity interactions
Curated in InnateDB. Organism: Homo sapiens.

Complex of 12 interactors (physical association). anti tag coimmunoprecipitation, epithelial cell, embryonic kidney cell line, PMID 21903422
FASTKD2 interacts with IRF2BP2 (physical association; FASTKD2 dna). chromatin immunoprecipitation assay, epithelial cell, breast cancer cell, PMID 21444724
IRF2BP2 interacts with IRF2 (physical association). two hybrid, PMID 12799427; anti bait coimmunoprecipitation, epithelial cell, cervical cancer cell line, PMID 12799427; affinity chromatography technology, PMID 21903422; affinity chromatography technology, PMID 12799427
TP53 interacts with IRF2BP2 (transcriptional regulation). chromatin immunoprecipitation assays, epithelial cell, osteosarcoma cell line, PMID 19042971